A KEGG ortholog group

## Functional classification
KEGG Orthology (KO) > Brite Hierarchies > Protein families: genetic information processing > Ribosome biogenesis
Ribosome biogenesis > Eukaryotic type > Pre-60S particles > Other pre-60S particles

The ortholog described above: rRNA-processing protein EBP2
KEGG ortholog K14823
Symbol: EBP2, EBNA1BP2

## Genes in model organisms
Homo sapiens (human): EBNA1BP2
Mus musculus (house mouse): Ebna1bp2
Drosophila melanogaster (fruit fly): CG1542
Caenorhabditis elegans (nematode): C18A3.3
Saccharomyces cerevisiae (budding yeast): EBP2
Arabidopsis thaliana (thale cress): AT3G22660
Rattus norvegicus (rat): Ebna1bp2
Danio rerio (zebrafish): ebna1bp2
Schizosaccharomyces pombe (fission yeast): ebp2
Oryza sativa japonica (Japanese rice): 4343215

## References
Horigome C et al. A ribosome assembly factor Ebp2p, the yeast homolog of EBNA1-binding protein 2, is involved in the secretory response. Biosci Biotechnol Biochem 72:1080-6 (2008) PMID:18391458
Huber MD et al. The budding yeast homolog of the human EBNA1-binding protein 2 (Ebp2p) is an essential nucleolar protein required for pre-rRNA processing. J Biol Chem 275:28764-73 (2000) PMID:10849420
